Organism: Homo sapiens

Regulation collected from pathway and interaction resources:
AR (Androgen receptor) regulates transcription of [this gene product] [HTRIdb; PMID 20610535]
FOXP3 (Forkhead box protein P3) regulates transcription of [this gene product] [HTRIdb; PMID 20554955]
Binding partners, no direction known: CALCOCO2 [HPRD, IntAct, SPIKE; PMID 16189514, 25416956, 31515488]; CCDC85B [HPRD, SPIKE; PMID 16189514]; CDC5L [HINT, IntAct, Lit-BM-17, SPIKE; PMID 20467437, 17043677, 31413325, 17145710]; CEP70 [HPRD, IntAct, SPIKE; PMID 16189514, 25416956]; KRT15 [HPRD, IntAct, SPIKE; PMID 16189514, 25416956, 31515488]; NECAB2 [HPRD, SPIKE; PMID 16189514]; NINL [HPRD, SPIKE; PMID 16189514]; PLEKHA5 [SPIKE; PMID 20936779]; PSME3 [HPRD, SPIKE; PMID 16189514]; TRAF2 [HPRD, SPIKE; PMID 16189514]; WDR5 [ELM, HINT, IntAct, Lit-BM-17; PMID 24788516, 15960975, 33961781, 19854137, 26186194, 27705803]

Intercellular roles and location: intracellular

Target: KANSL1
Identifier: Q7Z3B3
Protein name: KAT8 regulatory NSL complex subunit 1